Compound: 1-O-Hexadecyl-2-(9Z-octadecenoyl)-sn-glycerol
KEGG compound C13862

[Properties]
Formula: C37H72O4
Exact mass: 580.5431
Mol weight: 580.9652

[Classification]
Lipids > GL  Glycerolipids > GL02 Diradylglycerols > GL0202 1-alkyl,2-acylglycerols

[Cross-references]
PubChem: 854107
ChEBI: 77185
LIPIDMAPS: LMGL02020001
3DMET: B04606
NIKKAJI: J2.787.044I
